Regulated entity: PIDD1
Type: protein
Organism: Homo sapiens
Identifier: Q9HB75
Protein name: p53-induced death domain-containing protein 1

Curated causal relations that act on it:
1. ATM (Serine-protein kinase ATM) up-regulates the activity of PIDD1 by phosphorylation at Thr788 (DAETGFLtQSNLLSV).
  Evidence (PMID 22854598; Homo sapiens, HeLa cell): ATM phosphorylates PIDD on Thr788 within the DD. This phosphorylation is necessary and sufficient for RAIDD binding and caspase-2 activation. Conversely, nonphosphorylatable PIDD fails to bind RAIDD or activate caspase-2, and engages prosurvival RIP1 instead. Thus, ATM phosphorylation of the PIDD DD enables a binary switch through which cells elect to survive or die upon DNA injury.
2. ANKRD26 (Ankyrin repeat domain-containing protein 26) up-regulates the activity of PIDD1 by relocalization.
  Evidence (PMID 33350486; Homo sapiens, hTERT-RPE1 cell): Here, we demonstrate that PIDD1 is recruited to mature centrosomes by the centriolar distal appendage protein ANKRD26. We propose that PIDDosome activation can in both cases be promoted by an ANKRD26-dependent local increase in PIDD1 concentration close to the centrosome.